Organism: Halorubrum lacusprofundi (strain ATCC 49239 / DSM 5036 / JCM 8891 / ACAM 34)

Member: GTP-dependent dephospho-CoA kinase, gene Hlac_2394, UniProt B9LSM2, EC 2.7.1.237
  3'-dephospho-CoA + GTP = GDP + CoA + H(+) [RHEA:61156]
  Evidence for the pathway: by sequence model

Pathway: coenzyme A biosynthesis (cofactor biosynthesis) in Halorubrum lacusprofundi (strain ATCC 49239 / DSM 5036 / JCM 8891 / ACAM 34).
